A KEGG ortholog group

Pathways:
ABC transporters (map02010)

Functional classification:
KEGG Orthology (KO) > Brite Hierarchies > Protein families: signaling and cellular processes > Transporters
Enzymes > 7. Translocases > 7.4  Catalysing the translocation of amino acids and peptides > 7.4.2  Linked to the hydrolysis of a nucleoside triphosphate > 7.4.2.1  ABC-type polar-amino-acid transporter
Transporters > ABC transporters, prokaryotic type > Phosphate and amino acid transporters > Putative lysine/arginine/ornithine/histidine/octopine transporter

Name of this ortholog: putative lysine/arginine/ornithine/histidine/octopine transport system ATP-binding protein
KEGG ortholog K23058
EC: 7.4.2.1

Genes in model organisms:
Pseudomonas aeruginosa PAO1: PA5152

Cross-references:
COG: COG4598
GO: 0015424
TC: 3.A.1.3.23

References:
Lu CD et al. Transcriptome analysis of the ArgR regulon in Pseudomonas aeruginosa. J Bacteriol 186:3855-61 (2004) doi:10.1128/JB.186.12.3855-3861.2004
Johnson DA et al. High-throughput phenotypic characterization of Pseudomonas aeruginosa membrane transport genes. PLoS Genet 4:e1000211 (2008) doi:10.1371/journal.pgen.1000211
